A compound

## Properties
- Formula: C22H30O3
- Exact mass: 342.2195
- Mol weight: 342.4718

The compound described above: 6alpha-Methylpregn-4-ene-3,11,20-trione
KEGG compound C14632
Also called: 6alpha-Methyl-11-oxoprogesterone; SKI22936

## Cross-references
- CAS: 3642-85-1
- PubChem: 17395632
- ChEBI: 34475
- NIKKAJI: J1.582.498K
